MNXR151130: caspase-5

Reaction: a caspase-5 substrate + H2O = L-asparto group + N-terminal L-alpha-amino-acid residue
Not balanced or not checked.
EC numbers: 3.4.22.58 (caspase-5)

The same reaction in each source database:
- MetaCyc 3.4.22.58-RXN: a caspase-5 substrate + H2O => a peptide with a C-terminal L-aspartate + a peptide
